MNXR108653: 3-methylbutanoyl-CoA:(acceptor) oxidoreductase

Reaction: 3-methylbut-2-enoyl-CoA (MNXM1363971) + Reduced electron-transferring flavoprotein (MNXM162270) = 3-methylbutanoyl-CoA (MNXM1363975) + Electron-transferring flavoprotein (MNXM2228)
Not balanced or not checked.
Compounds:
- 3-methylbut-2-enoyl-CoA (MNXM1363971; chebi:57344), C26H38N7O17P3S, charge -4, SMILES CC(C)=CC(=O)SCCNC(=O)CCNC(=O)[C@H](O)C(C)(C)COP(=O)([O-])OP(=O)([O-])OC[C@H]1O[C@@H](N2C=NC3=C2N=CN=C3N)[C@H](O)[C@@H]1OP(=O)([O-])[O-]
- Reduced electron-transferring flavoprotein (MNXM162270; keggC:C04570)
- 3-methylbutanoyl-CoA (MNXM1363975; chebi:57345), C26H40N7O17P3S, charge -4, SMILES CC(C)CC(=O)SCCNC(=O)CCNC(=O)[C@H](O)C(C)(C)COP(=O)([O-])OP(=O)([O-])OC[C@H]1O[C@@H](N2C=NC3=C2N=CN=C3N)[C@H](O)[C@@H]1OP(=O)([O-])[O-]
- Electron-transferring flavoprotein (MNXM2228; keggC:C04253)
EC numbers: 1.3.8.4 (isovaleryl-CoA dehydrogenase)

The same reaction in each source database:
- KEGG R04096 (3-methylbutanoyl-CoA:(acceptor) oxidoreductase): 3-Methylbutanoyl-CoA + Electron-transferring flavoprotein <=> 3-Methylcrotonyl-CoA + Reduced electron-transferring flavoprotein
- ModelSEED rxn39441 (3-Methylbutanoyl-CoA:(acceptor) oxidoreductase): Isovaleryl-CoA + Electron-transferring flavoprotein = Dimethylacryloyl-CoA + Reduced electron-transferring flavoprotein
